Relations of Homo sapiens PMF1 in Comparative Toxicogenomics Database, through Pathway Commons
This database curates links between chemicals and genes. Its gene-to-gene pairs are inferred by rule, often only because both genes are linked to the same chemical, so the cited papers may not show a direct effect.

PMF1 has its expression controlled by TP53 [PMID 15016801].
PMF1 is affected by 2-methylcholine [PMID 21179406]; 5-fluorouracil; Arsenic [PMID 25304211]; atrazine [PMID 22378314]; benzo[a]pyrene [PMID 27901495]; cadmium atom [PMID 23369406]; cobalt dichloride [PMID 19376846]; copper(II) sulfate [PMID 19549813]; diuron [PMID 35967413]; doxorubicin [PMID 29803840]; methoxyacetic acid [PMID 15103026]; propanal [PMID 26079696]; urethane [PMID 28818685]; valproic acid [PMID 17292431, 19136453, 23179753, 25979313, 28001369, 29154799]; vorinostat [PMID 27188386].